MNXR103870: RE3308

Reaction: 6,7-dihydro-5-oxo-12-epi-LTB4 (MNXM1107223) + NADP(+) (MNXM5) = 5-oxo-6E-12-epi-leukotriene B4 (MNXM162807) + 2 H(+) (MNXM1) + NADPH (MNXM738702)
Mass and charge balanced.

The same reaction in each source database:
- BiGG RE3308C (RE3308): Nicotinamide adenine dinucleotide phosphate + 6,7-dihydro-5-oxo-12-epi-leukotriene B = H+ + Nicotinamide adenine dinucleotide phosphate - reduced + 5-oxo-6E-12-epi-leukotriene B4
- BiGG RE3308M (RE3308): Nicotinamide adenine dinucleotide phosphate + 6,7-dihydro-5-oxo-12-epi-leukotriene B = H+ + Nicotinamide adenine dinucleotide phosphate - reduced + 5-oxo-6E-12-epi-leukotriene B4
- BiGG RE3308R (RE3308): Nicotinamide adenine dinucleotide phosphate + 6,7-dihydro-5-oxo-12-epi-leukotriene B = H+ + Nicotinamide adenine dinucleotide phosphate - reduced + 5-oxo-6E-12-epi-leukotriene B4
- BiGG RE3308X (RE3308): Nicotinamide adenine dinucleotide phosphate + 6,7-dihydro-5-oxo-12-epi-leukotriene B = H+ + Nicotinamide adenine dinucleotide phosphate - reduced + 5-oxo-6E-12-epi-leukotriene B4
- VMH RE3308C: h + Nicotinamide adenine dinucleotide phosphate - reduced + 5-oxo-6E-12-epi-leukotriene B4 => Nicotinamide adenine dinucleotide phosphate + 6,7-dihydro-5-oxo-12-epi-leukotriene B
- VMH RE3308M: h + Nicotinamide adenine dinucleotide phosphate - reduced + 5-oxo-6E-12-epi-leukotriene B4 => Nicotinamide adenine dinucleotide phosphate + 6,7-dihydro-5-oxo-12-epi-leukotriene B
- VMH RE3308R: h + Nicotinamide adenine dinucleotide phosphate - reduced + 5-oxo-6E-12-epi-leukotriene B4 => Nicotinamide adenine dinucleotide phosphate + 6,7-dihydro-5-oxo-12-epi-leukotriene B
- VMH RE3308X: h + Nicotinamide adenine dinucleotide phosphate - reduced + 5-oxo-6E-12-epi-leukotriene B4 => Nicotinamide adenine dinucleotide phosphate + 6,7-dihydro-5-oxo-12-epi-leukotriene B
